Enzyme: GSK3
Species: Caenorhabditis elegans
Database: iPTMnet
Note: the organism is that of the substrates

Substrates (phosphorylation sites) (2):
- oma-1 (CCCH-type zinc finger protein oma-1): T239 (UniProt); T339 (UniProt); PMID 16289132
- oma-2 (CCCH-type zinc finger protein oma-2): T327 (UniProt); PMID 16289132
